Category: NIGHT BLINDNESS, CONGENITAL STATIONARY, TYPE 1B
Organism: Homo sapiens
Source: DisGeNet, disease

Members (12):
1. CACNA1F, GNAT1, GNB3, GPR179, GRM6, LRIT3, NYX, PDE6B, RHO, SAG, SLC24A1, TRPM1